PABPC1L (Homo sapiens): relations recorded in Comparative Toxicogenomics Database
Pathway Commons computed the links between genes from records about chemicals. Many just mean that two genes share a chemical or a treatment in the cited papers.

PABPC1L has its expression controlled by INS [PMID 28628672].
PABPC1L is affected by 2,3,7,8-tetrachlorodibenzodioxine [PMID 20106945, 21632981]; 3-isobutyl-1-methyl-7H-xanthine [PMID 28628672]; Arsenic [PMID 25304211]; CH-223191 [PMID 29704546]; Copper [PMID 20971185]; N(alpha)-methyl-L-tryptophan [PMID 31054353]; Vincristine [PMID 23649840]; aflatoxin B1 [PMID 20106945]; all-trans-retinoic acid [PMID 33167477]; ampicillin [PMID 21632981]; benzo[a]pyrene [PMID 20106945, 27901495]; bisphenol A [PMID 21786754, 30903817, 31601247]; bisphenol F [PMID 28628672, 31601247]; butan-1-ol [PMID 29432896]; butanal [PMID 26079696]; cadmium atom [PMID 35301059]; cisplatin [PMID 27392435]; cyclosporin A [PMID 20106945, 21632981, 25562108, 27989131]; dexamethasone [PMID 28628672]; ethanol [PMID 28986285]; formaldehyde [PMID 23649840]; fulvestrant [PMID 31601247]; indometacin [PMID 28628672]; isobutanol [PMID 29432896]; methyl methanesulfonate [PMID 23649840].
PABPC1L is affected by methylmercury chloride [PMID 28001369]; ozone [PMID 35430440]; propanal [PMID 26079696]; quercetin [PMID 21632981]; quinolin-8-ol [PMID 21632981]; silicon dioxide [PMID 23806026, 25895662]; sodium arsenite [PMID 34032870]; sunitinib [PMID 31533062]; trichostatin A [PMID 24935251]; valproic acid [PMID 23179753, 29154799].